Organism: Bos taurus
Source: Phospho.ELM

Substrates and sites (3):
- CSN1S1 (casein alpha s1): S56 VFGKEKVNELSKDIGSESTED; PMID 6814825
- CSN1S2 (casein alpha-S2): S24 LAKNTMEHVSSSEESIISQET; S25 AKNTMEHVSSSEESIISQETY; S28 TMEHVSSSEESIISQETYKQE; S31 HVSSSEESIISQETYKQEKNM; S146 PTLNREQLSTSEENSKKTVDM; S150 REQLSTSEENSKKTVDMESTE; PMID 6814825
- CSN2 (casein beta): S33 VPGEIVESLSSSEESITRINK; S34 PGEIVESLSSSEESITRINKK; S37 IVESLSSSEESITRINKKIEK; PMID 6814825

Kinase or kinase group: CK1 group
